REB1 (SGD:S000000253)
GO-CAM causal activity model. Organism: Saccharomyces cerevisiae S288C.

Annotated activities:
- REB1 acts in transcriptional start site selection at RNA polymerase II promoter [PMID 27601258]
- REB1 acts in regulation of transcription by RNA polymerase II [PMID 27601258]
- REB1 acts in termination of RNA polymerase II transcription [PMID 25479637]
- REB1 has sequence-specific DNA binding [PMID 25479637]
Other statements:
- REB1 (located in nucleoplasm) [PMID 20852627]